Organism: Homo sapiens
Source: HGNC, mainclass

Members (3):
- ACIN1, RNPS1, SAP18

Category: ASAP complex subunits